2810403D21Rik (MGI:MGI:1917214)
GO-CAM causal activity model. Organism: Mus musculus.

Annotated activities:
- 2810403D21Rik acts causally upstream of or within response to wounding [PMID 24917243]
- 2810403D21Rik has no recorded molecular function [GO_REF:0000015]
Other statements:
- 2810403D21Rik has no recorded location [GO_REF:0000015]